# Pick1-Glur2 complex

Organism: Rattus norvegicus
Source: CORUM
Purification: anti tag coimmunoprecipitation
Reference: PMID 11466413

In contrast to the formation of the complex Pick1-PKCa, which affords treatment with TPA to activate PKC-alpha, the binding of PICK1 to GluR2 was constitutive and did not require TPA treatment.

Subunits (2):
- Pick1 (protein interacting with PRKCA 1): PRKCA-binding protein
- Gria2 (glutamate ionotropic receptor AMPA type subunit 2): Glutamate receptor 2

Functions: intracellular protein transport; protein targeting; protein transport; synaptic transmission; plasma membrane
